Relations of Homo sapiens PIP5K1A in PathBank, through Pathway Commons
The pairs below are inferred automatically from reactions and complexes. Any citations are for those, not for the pair itself.

PIP5K1A catalyses a step that follows the step catalysed by AMBRA1; BECN1; CDIPT [PMID 2425833, 9660759, 10358929]; ERBB2; FIG4; PI4KA [PMID 2170402, 9148941]; PIK3C2A [PMID 1850246, 1851250, 2174884, 7624799, 7628435, 7713498 and 27 more]; PIK3C3 [PMID 7624799, 7628435, 7713498, 8246984, 9043658, 9113989 and 8 more]; PIK3CD [PMID 1850246, 1851250, 2174884, 7624799, 7628435, 7713498 and 26 more]; PIK3R1 [PMID 1850246, 1851250, 2174884, 7624799, 7628435, 7713498 and 26 more]; PIK3R4; PIKFYVE; SYNJ1 [PMID 9211928, 9367159, 9660759, 10224048, 11084340, 11302699 and 17 more]; VAC14.
PIP5K1A catalyses a step that precedes the step catalysed by INPP5D [PMID 1319997, 1374684, 1381348, 2466336, 2558572, 2833705 and 135 more]; PIK3CD [PMID 164238, 1372019, 1374684, 1381348, 2170402, 2174051 and 144 more]; PIK3R1 [PMID 164238, 1372019, 1374684, 1381348, 1652056, 2170402 and 180 more]; PIP4K2A [PMID 9367159, 9660759, 18753295, 19896968, 23758345, 25495341]; PLCB1 [PMID 1319997, 1328213, 1333955, 1374290, 1376928, 1599430 and 76 more]; PTEN [PMID 1652056, 1654322, 7982920, 8052307, 8128219, 8632828 and 47 more].